MNXR198481: homocysteine S-methyltransferase

Reaction: S-adenosyl-L-homocysteine + H(+) + L-methionine = L-homocysteine + (S)-S-adenosyl-L-methionine
Mass and charge balanced.
EC numbers: 2.1.1.10 (homocysteine S-methyltransferase)

The same reaction in each source database:
- SABIO-RK 1035: S-Adenosyl-L-methionine + L-Homocysteine = L-Methionine + S-Adenosyl-L-homocysteine
